Text mining of the figure suggests these Homo sapiens genes: PTEN, PDK1, IRS1, PDK2, AKT1, TSC2, BAD, FOXO3

Caption: Schematic of the IRS-1→PI3K→Akt insulin signaling pathway. Insulin binding of the α chains in insulin receptor-A (IR-A, the type of insulin receptor found in the brain) triggers phosphorylation at tyrosine sites (pY) on the intracellular IR β chains. When activated, IR-A binds and tyrosine phosphorylates insulin receptor substrate 1(IRS-1). This leads to activation of PI3K, promoting generation of membrane PIP3 that binds Akt (and PKCλ/ζ; see ) and thereby brings them into contact with the membrane-associated enzymes phosphoinositide-dependent kinase 1 and 2 (PDK 1 and 2), which activates Akt by phosphorylating it at T308 and S473 (and PKCλ/ζ by phosphorylating it at T403 and T410). Activated Akt has many cell functions that are mediated by inhibiting a wide range of substrates. Those substrates most relevant to adult neurons are shown here (BAD, caspase-9, FoxO1, FoxO3, GSK-3, and mTORC1). Some consequences of inhibiting these Akt substrates in adult neurons are listed in the shaded boxes.
Paper: The nature, significance, and glucagon-like peptide-1 analog treatment of brain insulin resistance in Alzheimer’s disease. Konrad Talbot, et al. Alzheimers Dement. ;10(1 0):S12-S25. PMC4018451, F1
Pathway figure: The IRS-1→PI3K→Akt insulin signaling pathway
